Pathway: peptidoglycan biosynthesis
Organism: Lactococcus lactis subsp. cremoris (Streptococcus cremoris)

Class: Cell wall biogenesis

Member: Probable peptidoglycan glycosyltransferase FtsW, gene ftsW, UniProt P27174, EC 2.4.99.28
  [GlcNAc-(1->4)-Mur2Ac(oyl-L-Ala-gamma-D-Glu-L-Lys-D-Ala-D-Ala)](n)-di-trans,octa-cis-undecaprenyl diphosphate + beta-D-GlcNAc-(1->4)-Mur2Ac(oyl-L-Ala-gamma-D-Glu-L-Lys-D-Ala-D-Ala)-di-trans,octa-cis-undecaprenyl diphosphate = [GlcNAc-(1->4)-Mur2Ac(oyl-L-Ala-gamma-D-Glu-L-Lys-D-Ala-D-Ala)](n+1)-di-trans,octa-cis-undecaprenyl diphosphate + di-trans,octa-cis-undecaprenyl diphosphate + H(+) [RHEA:23708]
  Location: Cell membrane; Multi-pass membrane protein
  Evidence for the pathway: by similarity
